Text mining of the figure suggests these Mus musculus genes: Drosha, Dgcr8, Tal

Caption: MiRNA synthesis pathway. Biogenesis of miRNA begins with transcription of a miRNA gene (Canonical pathway) or the intron region of a protein-coding gene (Mirtron pathway) mainly by RNA polymerase II, and sometimes by RNA polymerase III in the nucleus. Canonical pathway: The sequences from miRNA genes transcription self-anneal and make hairpin-like structures called primary miRNAs (pri-miRNAs). Pri-miRNAs are being cut by DGCR8/Drosha complex and become pre-miRNAs. Mirtron pathway: Pre-miRNAs which are the result of intron regions of protein-coding genes are not dependent on Drosha complex. They are divided by spliceosome from the primary transcript of mRNAs. Then, they will self-anneal and become pre-miRNAs directly. All Pre-miRNAs from both pathways leave the nucleus and enter the cytoplasm by Exportin-5. There, the pre-miRNAs are cleaved by the Dicer/TRBP complex, yielding an about 22 nucleotides long miRNA: miRNA* duplex molecule. Then, this molecule will be loaded into the Argonaute (Ago) part of RNA-induced silencing complex (RISC). After discarding one of the strands, the other one will remain in the RISC and binds to 3’ untranslated regions of target mRNAs. miRNAs binding to target mRNAs lead to their translational repression, deadenylation and cleavage
Paper: Therapeutic effects of mesenchymal stem cells-derived extracellular vesicles’ miRNAs on retinal regeneration: a review. Ali Rajool Dezfuly, et al. Stem Cell Res Ther. 2021;12:530. PMC8499475, F1
Pathway figure: Therapeutic effects of mesenchymal stem cells-derived extracellular vesicles’ miRNAs on retinal regeneration: a review
